Relations of Homo sapiens CTR9 in Comparative Toxicogenomics Database, through Pathway Commons
Pathway Commons computed the links between genes from records about chemicals. Many just mean that two genes share a chemical or a treatment in the cited papers.

CTR9 is affected by 17beta-estradiol [PMID 25210133, 31614463]; Arsenic [PMID 25304211]; CGP 52608 [PMID 28238834]; Enterolactone [PMID 19167446]; FR900359 [PMID 37730182]; Resveratrol [PMID 19167446, 23557933]; cannabidiol [PMID 27918106]; cisplatin [PMID 27392435]; copper(II) sulfate [PMID 19549813]; coumestrol [PMID 19167446]; hexadecanoic acid [PMID 28073184]; hydrogen peroxide [PMID 20044591]; ivermectin [PMID 32959892]; lead(0) [PMID 28903495]; menadione [PMID 20044591]; nickel atom [PMID 23195993]; ozone [PMID 35430440]; ribonucleotide; urethane [PMID 28818685]; valproic acid [PMID 17292431, 25979313].
CTR9 is in a complex with RORA.